Organism: Homo sapiens

Complexes listed under this subunit:
1. [this subunit] x2 [PDB; PDB:7w3y, PDB:1s1g]

Subunit: KCND3